Curated chemical-gene interactions, Comparative Toxicogenomics Database
Organism: Mus musculus

The compound results in decreased activity of protein:
- Egfr, Nr3c1 (PMID 2718174)

The compound analog results in increased activity of protein:
- Ahr (PMID 25654323)

The compound results in increased activity of protein:
- Ahr (PMID 25654323)

The compound results in increased expression of mRNA:
- Cyp1a1 (PMID 24472611)

Compound: 1,2,3,4,7,8-hexachlorodibenzofuran (MeSH C051412)
